References for The Tetra Urea Macrocycle-Anion Transporter (TUM-AT) Family (TC 2.B.87)
============================================================

Davis, J.T., P.A. Gale, and R. Quesada. (2020). Advances in anion transport and supramolecular medicinal chemistry. Chem Soc Rev. [Epub: Ahead of Print]
Wu, X., J.R. Small, A. Cataldo, A.M. Withecombe, P. Turner, and P.A. Gale. (2019). Voltage-Switchable HCl Transport Enabled by Lipid Headgroup-Transporter Interactions. Angew Chem Int Ed Engl 58: 15142-15147.